phosphatidyl-myo-inositol dimannoside synthase
KEGG ortholog K13668
Symbol: pimB
EC: 2.4.1.346

## Reactions catalysed
GDP-mannose + 2-O-(alpha-D-Mannosyl)-1-phosphatidyl-1D-myo-inositol <=> GDP + 2,6-Di-O-alpha-D-mannosyl-1-phosphatidyl-1D-myo-inositol (R11703)
GDP-mannose + 2-O-(6-O-Acyl-alpha-D-mannosyl)-1-phosphatidyl-1D-myo-inositol <=> GDP + 2-O-(6-O-Acyl-alpha-D-mannosyl)-6-O-alpha-D-mannosyl-1-phosphatidyl-1D-myo-inositol (R11704)
GDP-D-mannose + Phosphatidyl-myo-inositol monomannoside <=> GDP + Phosphatidyl-myo-inositol dimannoside (R12040)
GDP-D-mannose + Triacylated phosphatidyl-myo-inositol monomannoside <=> GDP + Triacylated phosphatidyl-myo-inositol dimannoside (R12041)

## Pathways
Lipoarabinomannan (LAM) biosynthesis (map00571)
Metabolic pathways (map01100)

## Functional classification
KEGG Orthology (KO) > Brite Hierarchies > Protein families: metabolism > Glycosyltransferases
Enzymes > 2. Transferases > 2.4  Glycosyltransferases > 2.4.1  Hexosyltransferases > 2.4.1.346  phosphatidyl-myo-inositol dimannoside synthase
Glycosyltransferases > GPI-anchor biosynthesis > Phosphatidylinositol mannoside
Glycosyltransferase reactions [br08203.html] > Mannosyltransferase reactions

## Genes in model organisms
Mycobacterium tuberculosis H37Rv: pimB

## Cross-references
COG: COG0438
GO: 0043750
CAZy: GT4

## References
Mishra AK et al. Characterization of the Corynebacterium glutamicum deltapimB' deltamgtA double deletion mutant and the role of Mycobacterium tuberculosis orthologues Rv2188c and Rv0557 in glycolipid biosynthesis. J Bacteriol 191:4465-72 (2009) doi:10.1128/JB.01729-08
